LINC01118 (Homo sapiens): relations recorded in Comparative Toxicogenomics Database
This database curates links between chemicals and genes. Its gene-to-gene pairs are inferred by rule, often only because both genes are linked to the same chemical, so the cited papers may not show a direct effect.

LINC01118 has its state changed by AQP7 [PMID 11972053, 32406909]; AQP9 [PMID 11972053, 19341753, 32406909]; AS3MT [PMID 28537708, 32406909]; CTSL [PMID 23968587, 32406909]; GSTO1 [PMID 16930657, 32406909]; PNP [PMID 12928150, 19248796, 32406909]; SLCO1B1 [PMID 16479312, 32406909].
LINC01118 is affected by arsenite(3-) [PMID 32406909].
LINC01118 is in a complex with G3BP1.